MNXR191744: reaction in the MetaNetX namespace

Reaction: alliin + NADP(+) + H2O = H(+) + O2 + NADPH + S-allylcysteine
Mass and charge balanced.
Compounds:
- alliin (MNXM10635; chebi:132987), C6H11NO3S, charge 0, SMILES C=CC[S@](=O)C[C@H]([NH3+])C(=O)[O-]
- NADP(+) (MNXM5; chebi:58349), C21H25N7O17P3, charge -3, SMILES NC(=O)C1=CC=C[N+]([C@@H]2O[C@H](COP(=O)([O-])OP(=O)([O-])OC[C@H]3O[C@@H](N4C=NC5=C4N=CN=C5N)[C@H](OP(=O)([O-])[O-])[C@@H]3O)[C@@H](O)[C@H]2O)=C1
- H2O (WATER; mnx:WATER), H2O, charge 0, SMILES [H]O[H]
- H(+) (MNXM1; mnx:PROTON), H, charge 1, SMILES [H+]
- O2 (MNXM735438; chebi:15379), O2, charge 0, SMILES O=O
- NADPH (MNXM738702; chebi:57783), C21H26N7O17P3, charge -4, SMILES NC(=O)C1=CN([C@@H]2O[C@H](COP(=O)([O-])OP(=O)([O-])OC[C@H]3O[C@@H](N4C=NC5=C4N=CN=C5N)[C@H](OP(=O)([O-])[O-])[C@@H]3O)[C@@H](O)[C@H]2O)C=CC1
- S-allylcysteine (MNXM740651; chebi:74077), C6H11NO2S, charge 0, SMILES C=CCSC[C@H](N)C(=O)O
EC numbers: 1.14.13

The same reaction in each source database:
- MetaCyc RXN-8905: S-allyl-L-cysteine + dioxygen + NADPH + H+ => alliin + H2O + NADP+
